One subsystem of iWFL_1372, a genome-scale metabolic model of Escherichia coli W: 271 reactions and 10 genes (part 2 of 2).

reaction | equation | compartment | EC | gene rule | PMID
Glycerol transport via diffusion (extracellular to periplasm) | Glycerol [extracellular space] <=> Glycerol [periplasm] | several | - | phoE or ompF or ompN or ompC | -
Glutathione (ox) transport via diffusion (extracellular to periplasm) | Oxidized glutathione [extracellular space] <=> Oxidized glutathione [periplasm] | several | - | phoE or ompF or ompN or ompC | -
Glutathione transport via diffusion (extracellular to periplasm) | Reduced glutathione [extracellular space] <=> Reduced glutathione [periplasm] | several | - | phoE or ompF or ompN or ompC | -
Glycine transport via diffusion (extracellular to periplasm) | Glycine [extracellular space] <=> Glycine [periplasm] | several | - | phoE or ompF or ompN or ompC | -
GTP transport via diffusion (extracellular to periplasm) | GTP [extracellular space] <=> GTP [periplasm] | several | - | phoE or ompF or ompN or ompC | -
GMP transport via diffusion (extracellular to periplasm) | GMP [extracellular space] <=> GMP [periplasm] | several | - | ompN or ompC or phoE or ompF | -
Dimethyl sulfoxide transport via diffusion (extracellular to periplasm) | Dimethyl sulfoxide [extracellular space] <=> Dimethyl sulfoxide [periplasm] | several | - | phoE or ompF or ompN or ompC | -
Hydrogen peroxide transport via diffusion (external) | Hydrogen peroxide [extracellular space] <=> Hydrogen peroxide [periplasm] | several | - | phoE or ompF or ompN or ompC | -
H2O transport via diffusion (extracellular to periplasm) | H2O [extracellular space] <=> H2O [periplasm] | several | - | ompA or ompL or ompC or phoE or ompG or ompN or ompF (can also be spontaneous) | -
Dimethyl sulfide transport via diffusion (extracellular to periplasm) | Dimethyl sulfide [extracellular space] <=> Dimethyl sulfide [periplasm] | several | - | phoE or ompF or ompN or ompC | -
H2s transport via diffusion (extracellular to periplasm) | Hydrogen sulfide [extracellular space] <=> Hydrogen sulfide [periplasm] | several | - | phoE or ompF or ompN or ompC | -
Hydrogen transport via diffusion (extracellular to periplasm) | Hydrogen [extracellular space] <=> Hydrogen [periplasm] | several | - | phoE or ompF or ompN or ompC | -
Dopamine transport via diffusion (extracellular to periplasm) | Dopamine [extracellular space] <=> Dopamine [periplasm] | several | - | phoE or ompF or ompN or ompC | -
Doxorubicin transport via diffusion (extracellular to periplasm) | Doxorubicin [extracellular space] <=> Doxorubicin [periplasm] | several | - | ompN or ompC or ompF or phoE | -
3-hydroxycinnamic acid transport via diffusion (extracellular to periplasm) | 3-hydroxycinnamic acid [extracellular space] <=> 3-hydroxycinnamic acid [periplasm] | several | - | phoE or ompF or ompN or ompC | -
Mercury (Hg+2) transport via diffusion (extracellular to periplasm) | Mercury charged 2 [extracellular space] <=> Mercury charged 2 [periplasm] | several | - | phoE or ompF or ompN or ompC | -
L-histidine transport via diffusion (extracellular to periplasm) | L-Histidine [extracellular space] <=> L-Histidine [periplasm] | several | - | phoE or ompF or ompN or ompC | -
L-idonate transport via diffusion (extracellular to periplasm) | L-Idonate [extracellular space] <=> L-Idonate [periplasm] | several | - | phoE or ompF or ompN or ompC | -
L-homoserine transport via diffusion (extracellular to periplasm) | L-Homoserine [extracellular space] <=> L-Homoserine [periplasm] | several | - | phoE or ompF or ompN or ompC | -
3-(3-hydroxyphenyl)propionate transport via diffusion (extracellular to periplasm) | 3-(3-hydroxy-phenyl)propionate [extracellular space] <=> 3-(3-hydroxy-phenyl)propionate [periplasm] | several | - | ompF or ompN or ompC or phoE | -
L-isoleucine transport via diffusion (extracellular to periplasm) | L-Isoleucine [extracellular space] <=> L-Isoleucine [periplasm] | several | - | phoE or ompF or ompN or ompC | -
IMP transport via diffusion (extracellular to periplasm) | IMP [extracellular space] <=> IMP [periplasm] | several | - | phoE or ompF or ompN or ompC | -
Indole transport via diffusion (extracellular to periplasm) | Indole [extracellular space] <=> Indole [periplasm] | several | - | phoE or ompF or ompN or ompC | -
Inositol transport via diffusion (extracellular to periplasm) | Myo-Inositol [extracellular space] <=> Myo-Inositol [periplasm] | several | - | phoE or ompF or ompN or ompC | -
Hexanoate transport via diffusion (extracellular to periplasm) | Hexanoate (n-C6:0) [extracellular space] <=> Hexanoate (n-C6:0) [periplasm] | several | - | ompC or phoE or ompF or ompN | -
Hypoxanthine transport via diffusion (extracellular to periplasm) | Hypoxanthine [extracellular space] <=> Hypoxanthine [periplasm] | several | - | phoE or ompF or ompN or ompC | -
Proton transport via diffusion (extracellular to periplasm) | H+ [extracellular space] <=> H+ [periplasm] | several | - | ompF or ompN or ompC or phoE | -
Isethionate transport via diffusion (extracellular to periplasm) | Isethionic acid [extracellular space] <=> Isethionic acid [periplasm] | several | - | phoE or ompF or ompN or ompC | -
L-lactate transport via diffusion (extracellular to periplasm) | L-Lactate [extracellular space] <=> L-Lactate [periplasm] | several | - | ompF or ompN or ompC or phoE | -
L-alanyl-D-glutamate transport via diffusion (extracellular to periplasm) | L-alanine-D-glutamate [extracellular space] <=> L-alanine-D-glutamate [periplasm] | several | - | ompC or ompN or phoE or ompF | -
Potassium transport via diffusion (extracellular to periplasm) | Potassium [extracellular space] <=> Potassium [periplasm] | several | - | phoE or ompF or ompN or ompC | -
L-alanyl-L-glutamate transport via diffusion (extracellular to periplasm) | L-alanine-L-glutamate [extracellular space] <=> L-alanine-L-glutamate [periplasm] | several | - | ompC or ompN or phoE or ompF | -
Lactose transport via diffusion (extracellular to periplasm) | Lactose [extracellular space] <=> Lactose [periplasm] | several | - | phoE or ompF or ompN or ompC | -
Malate transport via diffusion (extracellular to periplasm) | L-Malate [extracellular space] <=> L-Malate [periplasm] | several | - | phoE or ompF or ompN or ompC | -
L-leucine transport via diffusion (extracellular to periplasm) | L-Leucine [extracellular space] <=> L-Leucine [periplasm] | several | - | phoE or ompF or ompN or ompC | -
Mannose 6-phosphate transport via diffusion (extracellular to periplasm) | D-Mannose 6-phosphate [extracellular space] <=> D-Mannose 6-phosphate [periplasm] | several | - | phoE or ompF or ompN or ompC | -
2-O-alpha-mannosyl-D-glycerate transport via diffusion (extracellular to periplasm) | 2(alpha-D-Mannosyl)-D-glycerate [extracellular space] <=> 2(alpha-D-Mannosyl)-D-glycerate [periplasm] | several | - | phoE or ompF or ompN or ompC | -
D-mannose transport via diffusion (extracellular to periplasm) | D-Mannose [extracellular space] <=> D-Mannose [periplasm] | several | - | phoE or ompF or ompN or ompC | -
Lipoate transport via diffusion (extracellular to periplasm) | Lipoate [extracellular space] <=> Lipoate [periplasm] | several | - | ompN or ompC or ompF or phoE | -
Melibiose transport via diffusion (extracellular to periplasm) | Melibiose [extracellular space] <=> Melibiose [periplasm] | several | - | phoE or ompF or ompN or ompC | -
Methanol transport via diffusion (extracellular to periplasm) | Methanol [extracellular space] <=> Methanol [periplasm] | several | - | ompN or ompF or ompC or phoE | -
L-methionine S-oxide diffusion (extracellular) | L-Methionine Sulfoxide [extracellular space] <=> L-Methionine Sulfoxide [periplasm] | several | - | phoE or ompF or ompN or ompC | -
D-methionine transport via diffusion (extracellular to periplasm) | D-Methionine [extracellular space] <=> D-Methionine [periplasm] | several | - | phoE or ompF or ompN or ompC | -
L-methionine R-oxide diffusion (extracellular) | L-methionine-R-sulfoxide [extracellular space] <=> L-methionine-R-sulfoxide [periplasm] | several | - | phoE or ompF or ompN or ompC | -
Molybdate transport via diffusion (extracellular to periplasm) | Molybdate [extracellular space] <=> Molybdate [periplasm] | several | - | phoE or ompF or ompN or ompC | -
L-methionine transport via diffusion (extracellular to periplasm) | L-Methionine [extracellular space] <=> L-Methionine [periplasm] | several | - | phoE or ompF or ompN or ompC | -
Magnesium (Mg+2) transport via diffusion (extracellular to periplasm) | Magnesium [extracellular space] <=> Magnesium [periplasm] | several | - | phoE or ompF or ompN or ompC | -
Minocycline transport via diffusion (extracellular to periplasm) | Minocycline [extracellular space] <=> Minocycline [periplasm] | several | - | ompN or ompC or ompF or phoE | -
Methanesulfonate transport via diffusion (extracellular to periplasm) | Methanesulfonate [extracellular space] <=> Methanesulfonate [periplasm] | several | - | phoE or ompF or ompN or ompC | -
Nitrious oxide transport via diffusion (extracellular to periplasm) | Nitrous oxide [extracellular space] <=> Nitrous oxide [periplasm] | several | - | phoE or ompF or ompN or ompC | -
Nicotinic acid transport via diffusion (extracellular to periplasm) | Nicotinate [extracellular space] <=> Nicotinate [periplasm] | several | - | phoE or ompF or ompN or ompC | -
S-methyl-L-methionine transport via diffusion (extracellular to periplasm) | S-Methyl-L-methionine [extracellular space] <=> S-Methyl-L-methionine [periplasm] | several | - | phoE or ompF or ompN or ompC | -
Mannitol transport via diffusion (extracellular to periplasm) | D-Mannitol [extracellular space] <=> D-Mannitol [periplasm] | several | - | phoE or ompF or ompN or ompC | -
Manganese (Mn+2) transport via diffusion (extracellular to periplasm) | Manganese [extracellular space] <=> Manganese [periplasm] | several | - | phoE or ompF or ompN or ompC | -
Sodium transport via diffusion (extracellular to periplasm) | Sodium [extracellular space] <=> Sodium [periplasm] | several | - | phoE or ompF or ompN or ompC | -
Ammonia transport via diffusion (extracellular to periplasm) | Ammonium [extracellular space] <=> Ammonium [periplasm] | several | - | phoE or ompF or ompN or ompC | -
Nickel transport via diffusion (extracellular to periplasm) | Nickel [extracellular space] <=> Nickel [periplasm] | several | - | phoE or ompF or ompN or ompC | -
NMN transport via diffusion (extracellular to periplasm) | NMN [extracellular space] <=> NMN [periplasm] | several | - | phoE or ompF or ompN or ompC | -
Nitrite transport via diffusion (extracellular to periplasm) | Nitrite [extracellular space] <=> Nitrite [periplasm] | several | - | phoE or ompF or ompN or ompC | -
Nitrate transport via diffusion (extracellular to periplasm) | Nitrate [extracellular space] <=> Nitrate [periplasm] | several | - | ompN or phoE or ompF or ompC | -
Superoxide anion transport via diffusion (extracellular to periplasm) | Superoxide anion [extracellular space] <=> Superoxide anion [periplasm] | several | - | ompN or ompC or phoE or ompF | -
Nitric oxide transport via diffusion (extracellular to periplasm) | Nitric oxide [extracellular space] <=> Nitric oxide [periplasm] | several | - | phoE or ompF or ompN or ompC | -
Oxygen transport via diffusion (extracellular to periplasm) | O2 [extracellular space] <=> O2 [periplasm] | several | - | phoE or ompF or ompN or ompC | -
Octanoate transport via diffusion (extracellular to periplasm) | Octanoate (n-C8:0) [extracellular space] <=> Octanoate (n-C8:0) [periplasm] | several | - | phoE or ompF or ompN or ompC | -
Phenethylamine transport via diffusion (extracellular to periplasm) | Phenethylamine [extracellular space] <=> Phenethylamine [periplasm] | several | - | phoE or ompF or ompN or ompC | -
Ornithine transport via diffusion (extracellular to periplasm) | Ornithine [extracellular space] <=> Ornithine [periplasm] | several | - | phoE or ompF or ompN or ompC | -
Orotate transport via diffusion (extracellular to periplasm) | Orotate [extracellular space] <=> Orotate [periplasm] | several | - | ompC or ompN or ompF or phoE | -
Phenethylacetaldehyde transport via diffusion (extracellular to periplasm) | Phenylacetaldehyde [extracellular space] <=> Phenylacetaldehyde [periplasm] | several | - | phoE or ompF or ompN or ompC | -
L-phenylalanine transport via diffusion (extracellular to periplasm) | L-Phenylalanine [extracellular space] <=> L-Phenylalanine [periplasm] | several | - | phoE or ompF or ompN or ompC | -
Phosphate transport via diffusion (extracellular to periplasm) | Phosphate [extracellular space] <=> Phosphate [periplasm] | several | - | phoE or ompF or ompN or ompC | -
Propionate transport via diffusion | Propionate (n-C3:0) [extracellular space] <=> Propionate (n-C3:0) [periplasm] | several | - | ompN or ompF or ompC or phoE | -
3-phenylpropionate transport via diffusion (extracellular to periplasm) | Phenylpropanoate [extracellular space] <=> Phenylpropanoate [periplasm] | several | - | phoE or ompF or ompN or ompC | -
Phosphonate transport via diffusion (extracellular to periplasm) | Phosphonate [extracellular space] <=> Phosphonate [periplasm] | several | - | phoE or ompF or ompN or ompC | -
L-lysine transport via diffusion (extracellular to periplasm) | L-Lysine [extracellular space] <=> L-Lysine [periplasm] | several | - | phoE or ompF or ompN or ompC | -
L-Prolinylglycine transport via diffusion (extracellular to periplasm) | L-Prolinylglycine [extracellular space] <=> L-Prolinylglycine [periplasm] | several | - | phoE or ompF or ompN or ompC | -
L-proline transport via diffusion (extracellular to periplasm) | L-Proline [extracellular space] <=> L-Proline [periplasm] | several | - | ompN or ompC or phoE or ompF | -
Pantothenate transport via diffusion (extracellular to periplasm) | (R)-Pantothenate [extracellular space] <=> (R)-Pantothenate [periplasm] | several | - | phoE or ompF or ompN or ompC | -
Psicoselysine transporter via diffusion (extracellular) | Psicoselysine [extracellular space] <=> Psicoselysine [periplasm] | several | - | ompC or ompN or phoE or ompF | -
L-Lyxose transport via diffusion (extracellular to periplasm) | L-Lyxose [extracellular space] <=> L-Lyxose [periplasm] | several | - | phoE or ompF or ompN or ompC | -
Propanal transport via diffusion (extracellular to periplasm) | Propanal [extracellular space] <=> Propanal [periplasm] | several | - | phoE or ompF or ompN or ompC | -
Phospho-L-serine transport via diffusion (extracellular to periplasm) | O-Phospho-L-serine [extracellular space] <=> O-Phospho-L-serine [periplasm] | several | - | phoE or ompF or ompN or ompC | -
D-Malate transport via diffusion (extracellular to periplasm) | D-Malate [extracellular space] <=> D-Malate [periplasm] | several | - | ompC or ompN or phoE or ompF | -
Putrescine transport via diffusion (extracellular to periplasm) | Putrescine [extracellular space] <=> Putrescine [periplasm] | several | - | phoE or ompF or ompN or ompC | -
Ribose transport via diffusion (extracellular to periplasm) | D-Ribose [extracellular space] <=> D-Ribose [periplasm] | several | - | phoE or ompF or ompN or ompC | -
L-rhamnose transport via diffusion (extracellular to periplasm) | L-Rhamnose [extracellular space] <=> L-Rhamnose [periplasm] | several | - | ompC or phoE or ompF or ompN | -
Pyridoxamine transport via diffusion (extracellular) | Pyridoxamine [extracellular space] <=> Pyridoxamine [periplasm] | several | - | ompC or ompF or ompN or phoE | -
Pyridoxine transport via diffusion (extracellular) | Pyridoxine [extracellular space] <=> Pyridoxine [periplasm] | several | - | ompC or ompF or ompN or phoE | -
Pyridoxal transport via diffusion (extracellular) | Pyridoxal [extracellular space] <=> Pyridoxal [periplasm] | several | - | ompC or ompF or ompN or phoE | -
Pyruvate transport via diffusion (extracellular to periplasm) | Pyruvate [extracellular space] <=> Pyruvate [periplasm] | several | - | phoE or ompF or ompN or ompC | -
Quinate transport via diffusion (extracellular to periplasm) | Quinate [extracellular space] <=> Quinate [periplasm] | several | - | ompC or ompN or phoE or ompF | -
Ribose 5-phosphate transport via diffusion (extracellular to periplasm) | Alpha-D-Ribose 5-phosphate [extracellular space] <=> Alpha-D-Ribose 5-phosphate [periplasm] | several | - | phoE or ompF or ompN or ompC | -
D-sorbitol transport via diffusion (extracellular to periplasm) | D-Sorbitol [extracellular space] <=> D-Sorbitol [periplasm] | several | - | phoE or ompF or ompN or ompC | -
Selenate transport via diffusion (extracellular to periplasm) | Selenate [extracellular space] <=> Selenate [periplasm] | several | - | ompN or ompF or ompC or phoE | -
L-threonine transport via diffusion (extracellular to periplasm) | L-Threonine [extracellular space] <=> L-Threonine [periplasm] | several | - | phoE or ompF or ompN or ompC | -
Succinate transport via diffusion (extracellular to periplasm) | Succinate [extracellular space] <=> Succinate [periplasm] | several | - | phoE or ompF or ompN or ompC | -
Thymine transport via diffusion (extracellular to periplasm) | Thymine [extracellular space] <=> Thymine [periplasm] | several | - | ompF or ompN or ompC or phoE | -
L-serine transport via diffusion (extracellular to periplasm) | L-Serine [extracellular space] <=> L-Serine [periplasm] | several | - | phoE or ompF or ompN or ompC | -
Trimethylamine N-oxide transport via diffusion (extracellular to periplasm) | Trimethylamine N-oxide [extracellular space] <=> Trimethylamine N-oxide [periplasm] | several | - | phoE or ompF or ompN or ompC | -
Trimethylamine transport via diffusion (extracellular to periplasm) | Trimethylamine [extracellular space] <=> Trimethylamine [periplasm] | several | - | phoE or ompF or ompN or ompC | -
Shikimate transport via diffusion (extracellular to periplasm) | Shikimate [extracellular space] <=> Shikimate [periplasm] | several | - | phoE or ompF or ompN or ompC | -
Selenite transport via diffusion (extracellular to periplasm) | Selenite [extracellular space] <=> Selenite [periplasm] | several | - | ompN or ompF or ompC or phoE | -
SO2 transport via diffusion (extracellular to periplasm) | Sulfur dioxide [extracellular space] <=> Sulfur dioxide [periplasm] | several | - | phoE or ompF or ompN or ompC | -
Sulfite transport via diffusion (extracellular to periplasm) | Sulfite [extracellular space] <=> Sulfite [periplasm] | several | - | phoE or ompF or ompN or ompC | -
Sulfate transport via diffusion (extracellular to periplasm) | Sulfate [extracellular space] <=> Sulfate [periplasm] | several | - | phoE or ompF or ompN or ompC | -
Trehalose transport via diffusion (extracellular to periplasm) | Trehalose [extracellular space] <=> Trehalose [periplasm] | several | - | phoE or ompF or ompN or ompC | -
Sucrose transport transport via diffusion (extracellular to periplasm) | Sucrose [extracellular space] <=> Sucrose [periplasm] | several | - | phoE or ompF or ompN or ompC | -
Spermidine transport via diffusion (extracellular to periplasm) | Spermidine [extracellular space] <=> Spermidine [periplasm] | several | - | phoE or ompF or ompN or ompC | -
L-tryptophan transport via diffusion (extracellular to periplasm) | L-Tryptophan [extracellular space] <=> L-Tryptophan [periplasm] | several | - | phoE or ompF or ompN or ompC | -
Thiosulfate transport via diffusion (extracellular to periplasm) | Thiosulfate [extracellular space] <=> Thiosulfate [periplasm] | several | - | phoE or ompF or ompN or ompC | -
Tetracycline transport via diffusion (extracellular to periplasm) | Tetracycline [extracellular space] <=> Tetracycline [periplasm] | several | - | ompN or ompC or ompF or phoE | -
Phopho-L-tyrosine transport via diffusion (extracellular to periplasm) | Phosphotyrosine [extracellular space] <=> Phosphotyrosine [periplasm] | several | - | ompC or phoE or ompF or ompN | -
Tungstate transport via diffusion (extracellular to periplasm) | Tungstate [extracellular space] <=> Tungstate [periplasm] | several | - | ompC or ompN or phoE or ompF | -
Tyramine transport via diffusion (extracellular to periplasm) | Tyramine [extracellular space] <=> Tyramine [periplasm] | several | - | phoE or ompF or ompN or ompC | -
L-tyrosine transport via diffusion (extracellular to periplasm) | L-Tyrosine [extracellular space] <=> L-Tyrosine [periplasm] | several | - | phoE or ompF or ompN or ompC | -
Sulfoaceate transport via diffusion (extracellular to periplasm) | Sulfoacetate [extracellular space] <=> Sulfoacetate [periplasm] | several | - | ompN or ompC or phoE or ompF | -
UDP-N-acetyl-D-glucosamine transport via diffusion (extracellular to periplasm) | UDP-N-acetyl-D-glucosamine [extracellular space] <=> UDP-N-acetyl-D-glucosamine [periplasm] | several | - | phoE or ompF or ompN or ompC | -
Urea transport via diffusion (extracellular to periplasm) | Urea [extracellular space] <=> Urea [periplasm] | several | - | phoE or ompF or ompN or ompC | -
UDP-N-acetyl-D-galactosamine transport via diffusion (extracellular to periplasm) | UDP-N-acetyl-D-galactosamine [extracellular space] <=> UDP-N-acetyl-D-galactosamine [periplasm] | several | - | phoE or ompF or ompN or ompC | -
UDPgalactose transport via diffusion (extracellular to periplasm) | UDPgalactose [extracellular space] <=> UDPgalactose [periplasm] | several | - | phoE or ompF or ompN or ompC | -
L-valine transport via diffusion (extracellular to periplasm) | L-Valine [extracellular space] <=> L-Valine [periplasm] | several | - | phoE or ompF or ompN or ompC | -
UDP-D-glucuronate transport via diffusion (extracellular to periplasm) | UDP-D-glucuronate [extracellular space] <=> UDP-D-glucuronate [periplasm] | several | - | phoE or ompF or ompN or ompC | -
Xanthine transport via diffusion (extracellular to periplasm) | Xanthine [extracellular space] <=> Xanthine [periplasm] | several | - | phoE or ompF or ompN or ompC | -
XMP transport via diffusion (extracellular to periplasm) | Xanthosine 5'-phosphate [extracellular space] <=> Xanthosine 5'-phosphate [periplasm] | several | - | phoE or ompF or ompN or ompC | -
UDPglucose transport via diffusion (extracellular to periplasm) | UDPglucose [extracellular space] <=> UDPglucose [periplasm] | several | - | phoE or ompF or ompN or ompC | -
D-tartrate transport via diffusion (extracellular to periplasm) | D-tartrate [extracellular space] <=> D-tartrate [periplasm] | several | - | ompN or ompC or phoE or ompF | -
Xanthosine transport via diffusion (extracellular to periplasm) | Xanthosine [extracellular space] <=> Xanthosine [periplasm] | several | - | phoE or ompF or ompN or ompC | -
L-xylulose transport via diffusion (extracellular to periplasm) | L-Xylulose [extracellular space] <=> L-Xylulose [periplasm] | several | - | phoE or ompF or ompN or ompC | -
UMP transport via diffusion (extracellular to periplasm) | UMP [extracellular space] <=> UMP [periplasm] | several | - | ompF or ompN or ompC or phoE | -
Tartrate transport via diffusion (extracellular to periplasm) | L-tartrate [extracellular space] <=> L-tartrate [periplasm] | several | - | phoE or ompF or ompN or ompC | -
D-xylose transport via diffusion (extracellular to periplasm) | D-Xylose [extracellular space] <=> D-Xylose [periplasm] | several | - | phoE or ompF or ompN or ompC | -
Zinc (Zn+2) transport via diffusion (extracellular to periplasm) | Zinc [extracellular space] <=> Zinc [periplasm] | several | - | phoE or ompF or ompN or ompC | -
Uracil transport via diffusion (extracellular to periplasm) | Uracil [extracellular space] <=> Uracil [periplasm] | several | - | phoE or ompF or ompN or ompC | -
Taurine transport via diffusion (extracellular to periplasm) | Taurine [extracellular space] <=> Taurine [periplasm] | several | - | phoE or ompF or ompN or ompC | -
Thiocyanate transport via diffusion (extracellular to periplasm) | Thiocyanate [extracellular space] <=> Thiocyanate [periplasm] | several | - | phoE or ompF or ompN or ompC | -
Thymidine transport via diffusion (extracellular to periplasm) | Thymidine [extracellular space] <=> Thymidine [periplasm] | several | - | phoE or ompF or ompN or ompC | -
Thiamine transport via diffusion (extracellular to periplasm) | Thiamin [extracellular space] <=> Thiamin [periplasm] | several | - | phoE or ompF or ompN or ompC | -
Phospho-L-threonine transport via diffusion (extracellular to periplasm) | L-Threonine O-3-phosphate [extracellular space] <=> L-Threonine O-3-phosphate [periplasm] | several | - | phoE or ompF or ompN or ompC | -
D-arabinose transport via diffusion (extracellular to periplasm) | D Arabinose [extracellular space] <=> D Arabinose [periplasm] | several | - | ariR or ydgJ or mak | -

Subsystem: Transport, Outer Membrane Porin